Curated chemical-gene interactions, Comparative Toxicogenomics Database
Organism: Homo sapiens

The compound results in decreased activity of protein:
- FGFR3, LYN, PDGFRA, PDGFRB (PMID 19789626)

The compound results in increased secretion of protein:
- TGFB1 (PMID 35007524)

The compound results in decreased secretion of protein:
- TNF (PMID 19789626)

Interactions in context:
- CYP2C8 protein results in increased metabolism of the compound (PMID 36048877)
- CYP3A4 protein results in increased metabolism of the compound (PMID 36048877)
- the compound binds to and results in decreased phosphorylation of and results in decreased activity of KIT protein (PMID 19789626)
- [1-Methyl-4-phenyl-1,2,3,6-tetrahydropyridine co-treated with the compound co-treated with Cromolyn Sodium] results in increased secretion of TGFB1 protein (PMID 35007524)
- [1-Methyl-4-phenyl-1,2,3,6-tetrahydropyridine co-treated with the compound] results in increased secretion of TGFB1 protein (PMID 35007524)
- [the compound co-treated with Cromolyn Sodium] results in increased secretion of TGFB1 protein (PMID 35007524)

Effects on cell and tissue processes:
- [Cromolyn Sodium co-treated with the compound] inhibits the reaction [1-Methyl-4-phenyl-1,2,3,6-tetrahydropyridine results in increased apoptotic process], in Neurons, Cell Line, Tumor (PMID 35007524)
- the compound inhibits the reaction [1-Methyl-4-phenyl-1,2,3,6-tetrahydropyridine results in increased apoptotic process], in Neurons, Cell Line, Tumor (PMID 35007524)
- [the compound co-treated with Cromolyn Sodium] inhibits the reaction [1-Methyl-4-phenyl-1,2,3,6-tetrahydropyridine results in decreased cellular metabolic process], in Neurons, Cell Line, Tumor (PMID 35007524)
- the compound inhibits the reaction [1-Methyl-4-phenyl-1,2,3,6-tetrahydropyridine results in decreased cellular metabolic process], in Neurons, Cell Line, Tumor (PMID 35007524)
- the compound results in decreased cellular metabolic process, in Neurons, Cell Line, Tumor (PMID 35007524)
- the compound results in decreased mast cell degranulation, in Fetal Blood, Mast Cells (PMID 19789626)
- the compound results in increased negative regulation of cell population proliferation, in Cell Line, Tumor (PMID 19789626)
- [Cromolyn Sodium co-treated with the compound] inhibits the reaction [[1-Methyl-4-phenyl-1,2,3,6-tetrahydropyridine affects nitric oxide metabolic process] which results in increased abundance of Nitric Oxide], in Neurons, Cell Line, Tumor (PMID 35007524)

Compound: masitinib (MeSH C526575)
